LJK 11 compound
organism not stated, Comparative Toxicogenomics Database, MeSH C551903

Effects on cell and tissue processes:
- LJK 11 compound results in increased apoptotic process, in Cells (PMID 20463925)
- Colchicine promotes the reaction [LJK 11 compound results in decreased cell population proliferation], in Cells (PMID 20463925)
- LJK 11 compound promotes the reaction [Colchicine results in decreased cell population proliferation], in Cells (PMID 20463925)
- LJK 11 compound results in decreased cell population proliferation, in Cells (PMID 20463925)
- LJK 11 compound results in decreased mitotic cell cycle, in Cells (PMID 20463925)
